Organism: Homo sapiens
Source: OmniPath curated transcription factor targets

Targets, with the resources that list them (2):
- CDKN2A (cyclin dependent kinase inhibitor 2A): CollecTRI, SIGNOR; PMID 24623306
- CDKN2B (cyclin dependent kinase inhibitor 2B): CollecTRI, SIGNOR; PMID 24623306

Transcription factor: ZNF304 (zinc finger protein 304)
